Pathway figure: CXCL8 and its cognate receptors CXCR1/CXCR2 in primary myelofibrosis
Paper: CXCL8 and its cognate receptors CXCR1/CXCR2 in primary myelofibrosis. Gaël Vermeersch, et al. Haematologica. 2024 Jul 1;109(7):2060-2072. PMC11215396, F1
Candidate Homo sapiens genes, from OCR of the figure and alias matching: CALR, MPL, EPOR

Caption: Overview of signaling pathways in myeloproliferative neoplasms. The Janus Kinase 2 (JAK2) protein is intracellularly connected with receptors such as the granulocyte-colony stimulating factor receptor (G-CSFR), the thrombopoietin receptor (myeloproliferative leukemia virus oncogene [MPL]), and erythropoietin receptor (EPOR). Activation of these receptors by their appropriate ligands (G-CSF, thrombopoietin [TPO] and EPO, respectively) induces phosphorylation of JAK2. Phosphorylated JAK2 serves as a docking station for signal transducer and activator of transcription 5 (STAT5) which initiates further downstream signaling pathways. Activated JAK2 may also stimulate the activation of other pathways such as mitogen activated protein-kinase (MAPK), phosphoinositide 3-kinase (PI3K) or the nuclear factor kappa B pathway (NF-κB) through activation of AKT (protein kinase B). NF-κB activation can also be mediated through activation of toll-like receptors (TLR) (not shown). Mutations in JAK2, calreticulin (CALR) or MPL genes result in uncontrolled activation of these proliferative pathways, enhanced cellular survival and production of various inflammatory cytokines, together promoting development of hematologic malignancies. Lightning symbol indicates occurrence of mutations in myeloproliferative neoplasm-associated driver genes (MPL, CALR and JAK2) coding for the corresponding proteins.
